Curated chemical-gene interactions, Comparative Toxicogenomics Database
Organism: Danio rerio

Effects on cell and tissue processes:
- [[Cadmium co-treated with [Polyvinyl Chloride results in increased abundance of Microplastics]] affects metabolic process] which results in decreased abundance of the compound, in Intestines (PMID 39288879)
- [[Polypropylenes results in increased abundance of Microplastics] which affects metabolic process] which results in decreased abundance of the compound, in Intestines (PMID 39288879)

Compound: N-acetylalanine (MeSH C010530)
